Glucosinolate biosynthesis in an unnamed organism
Subsystem of iKS1317 (BioModels BIOMD0000001087), a genome-scale metabolic model of an unnamed organism. It holds 3 reactions and 2 genes.
The model assigns no subsystems; reactions are grouped by the KEGG pathway of their KEGG reaction, so a group may be only a fragment of its pathway.

1. isoleucine transaminase, EC 2.6.1.42
   (S)-3-Methyl-2-oxopentanoate + L-Glutamate => 2-Oxoglutarate + L-Isoleucine  (cytoplasm)
   Genes: SCL11.02c or ilvE
   Rhea 24804; KEGG R02199; MetaNetX MNXR83393

2. leucine transaminase, EC 2.6.1.42
   4-Methyl-2-oxopentanoate + L-Glutamate => 2-Oxoglutarate + L-Leucine  (cytoplasm)
   Genes: SCL11.02c or ilvE
   Rhea 18324; KEGG R01090; MetaNetX MNXR83418

3. valine transaminase, EC 2.6.1.42
   3-Methyl-2-oxobutanoate + L-Glutamate => 2-Oxoglutarate + L-Valine  (cytoplasm)
   Genes: SCL11.02c or ilvE
   Rhea 24816; KEGG R01214; MetaNetX MNXR69489

Genes: SCL11.02c, ilvE